Relations of Homo sapiens SPRR1B in Comparative Toxicogenomics Database, through Pathway Commons
Pathway Commons computed the links between genes from records about chemicals. Many just mean that two genes share a chemical or a treatment in the cited papers.

SPRR1B is affected by (+)-catechin [PMID 21882252]; 17beta-estradiol [PMID 15458795, 19619570]; 2,3,7,8-tetrachlorodibenzodioxine [PMID 17035482, 19619570, 37788135]; 2,3-dimethoxynaphthalene-1,4-dione [PMID 37788135]; 4-(N-nitrosomethylamino)-1-(3-pyridyl)butan-1-one [PMID 21882252]; 5-fluorouracil [PMID 16584549]; 8-Br-cAMP [PMID 22079614]; 9-cis-retinoic acid [PMID 15982314]; CGP 52608 [PMID 28238834]; Resveratrol [PMID 23557933]; aflatoxin B1 [PMID 27153756]; all-trans-4-oxoretinoic acid [PMID 15982314]; all-trans-retinoic acid [PMID 1318502, 15982314]; benzo[a]pyrene [PMID 21882252, 27901495]; cannabidiol [PMID 33244087]; cyclosporin A [PMID 33631201]; dipotassium bis[mu-tartrato(4-)]diantimonate(2-) trihydrate [PMID 28713220]; diuron [PMID 24172598]; hydralazine [PMID 17183730]; isotretinoin [PMID 15982314]; lasalocid [PMID 37788135]; nickel atom [PMID 25583101]; phorbol 13-acetate 12-myristate [PMID 11485391]; sodium arsenate [PMID 11485391]; sodium arsenite [PMID 11485391, 28713220, 34032870].
SPRR1B is affected by sulindac sulfide [PMID 16184548]; valproic acid [PMID 17183730, 29154799].
SPRR1B is in a complex with RORA.